1-methyl-4-imidazoleacetic acid (Homo sapiens): relations recorded in Recon X
The pairs below are inferred automatically from reactions and complexes. Any citations are for those, not for the pair itself.

1-methyl-4-imidazoleacetic acid is produced from 1-methylimidazole-4-acetaldehyde [PMID 10344773].